7,8-dihydroneopterin triphosphate biosynthesis in Caldicellulosiruptor bescii (strain ATCC BAA-1888 / DSM 6725 / KCTC 15123 / Z-1320) (Anaerocellum thermophilum)

Class: Cofactor biosynthesis

Sub-pathway: 7,8-dihydroneopterin triphosphate from GTP
Step 1 of 1: GTP cyclohydrolase FolE2, gene folE2 (Athe_0441), UniProt B9MNP4, EC 3.5.4.16
  GTP + H2O = 7,8-dihydroneopterin 3'-triphosphate + formate + H(+) [RHEA:17473]
  Evidence for the pathway: by sequence model
